Organism: Homo sapiens

## Subunits
Cyclin-T1 (CCNT1, UniProt O60563). Regulatory subunit of the cyclin-dependent kinase pair (CDK9/cyclin-T1) complex, also called positive transcription elongation factor B (P-TEFb), which is proposed to facilitate the transition from abortive to productive elongation by phosphorylating the CTD (carboxy-terminal domain) of the large subunit of RNA polymerase II (RNA Pol II). In case of HIV or SIV infections, binds to the transactivation domain of the viral nuclear transcriptional activator, Tat, thereby increasing Tat's affinity for the transactivating response RNA element (TAR RNA). Serves as an essential cofactor for Tat, by promoting RNA Pol II activation, allowing transcription of viral genes.
Cell division protein kinase 9 (CDK9, UniProt P50750), EC 2.7.11.22; 2.7.11.23. Member of the cyclin-dependent kinase pair (CDK9/cyclin- T) complex, also called positive transcription elongation factor b (P-TEFb), which facilitates the transition from abortive to production elongation by phosphorylating the CTD (C-terminal domain) of the large subunit of RNA polymerase II (RNAP II), SUPT5H and RDBP. The CDK9/cyclin-K complex has also a kinase activity toward CTD of RNAP II and can substitute for P-TEFb in vitro
Cleavage and polyadenylation specificity factor subunit 2 (CPSF2, UniProt Q9P2I0). Component of the cleavage and polyadenylation specificity factor (CPSF) complex that play a key role in pre-mRNA 3'-end formation, recognizing the AAUAAA signal sequence and interacting with poly(A) polymerase and other factors to bring about cleavage and poly(A) addition. Involved in the histone 3' end pre-mRNA processing.
Nucleolin (NCL, UniProt P19338). Nucleolin is the major nucleolar protein of growing eukaryotic cells. It is found associated with intranucleolar chromatin and pre-ribosomal particles. It induces chromatin decondensation by binding to histone H1. It is thought to play a role in pre-rRNA transcription and ribosome assembly. May play a role in the process of transcriptional elongation. Binds RNA oligonucleotides with 5'-UUAGGG-3' repeats more tightly than the telomeric single-stranded DNA 5'-TTAGGG-3' repeats.
DNA-directed RNA polymerase II subunit RPB1 (POLR2A, UniProt P24928), EC 2.7.7.6; 2.7.7.48. DNA-dependent RNA polymerase catalyzes the transcription of DNA into RNA using the four ribonucleoside triphosphates as substrates. Largest and catalytic component of RNA polymerase II which synthesizes mRNA precursors and many functional non-coding RNAs. Forms the polymerase active center together with the second largest subunit. Pol II is the central component of the basal RNA polymerase II transcription machinery. It is composed of mobile elements that move relative to each other. RPB1 is part of the core element with the central large cleft, the clamp element that moves to open and close the cleft and the jaws that are thought to grab the incoming DNA template. At the start of transcription, a single stranded DNA template strand of the promoter is positioned within the central active site cleft of Pol II. A bridging helix emanates from RPB1 and crosses the cleft near the catalytic site and is thought to promote translocation of Pol II by acting as a ratchet that moves the RNA-DNA hybrid through the active site by switching from straight to bent conformations at each step of nucleotide addition. During transcription elongation, Pol II moves on the template as the transcript elongates. Elongation is influenced by the phosphorylation status of the C-terminal domain (CTD) of Pol II largest subunit (RPB1), which serves as a platform for assembly of factors that regulate transcription initiation, elongation, termination and mRNA processing. Acts as a RNA-dependent RNA polymerase when associated with small delta antigen of Hepatitis delta virus, acting both as a replicate and transcriptase for the viral RNA circular genome.
Peroxisome proliferator-activated receptor gamma coactivator 1-alpha (PPARGC1A, UniProt Q9UBK2). Transcriptional coactivator for steroid receptors and nuclear receptors. Greatly increases the transcriptional activity of PPARG and thyroid hormone receptor on the uncoupling protein promoter. Can regulate key mitochondrial genes that contribute to the program of adaptive thermogenesis. Plays an essential role in metabolic reprogramming in response to dietary availability through coordination of the expression of a wide array of genes involved in glucose and fatty acid metabolism. Induces the expression of PERM1 in the skeletal muscle in an ESRRA-dependent manner. Also involved in the integration of the circadian rhythms and energy metabolism. Required for oscillatory expression of clock genes, such as ARNTL/BMAL1 and NR1D1, through the coactivation of RORA and RORC, and metabolic genes, such as PDK4 and PEPCK.

Enzyme or complex: POLR2A-CCNT1-CDK9-NCL-LEM6-CPSF2 complex